ZNF334 (zinc finger protein 334)
Signalling relations curated in SPIKE. Organism: Homo sapiens.

- Interacts with: CCNDBP1 (IP) [PMID 16189514]